Curated chemical-gene interactions, Comparative Toxicogenomics Database
Organism: Ovis aries

Interactions in context:
- GSTA1 protein affects the metabolism of [the compound co-treated with Glutathione] (PMID 11716762)

Compound: 4-hydroxy-2-nonenal (MeSH C027576)
